glycolate and glyoxylate degradation II

Organism: Escherichia coli K-12 MG1655
Source: EcoCyc 27.1

Identifier: GLYOXDEG-PWY
Synonyms: glyoxylate degradation
Pathway class: Glycolate Degradation
Part of: superpathway of glycol metabolism and degradation
Linked pathways: glyoxylate -> glyoxylate [out] => glyoxylate [in]; glycolate -> acetate/glycolate:cation symporter -> glycolate/lactate:H+ symporter GlcA; (S)-malate -> TCA cycle I (prokaryotic)
Evidence: experimental

Summary:
E. coli is able to utilize either glycolate or glyoxylate as a sole source of carbon and energy. There are two routes of this metabolism, the one shown here in which metabolism flows into the TCA cycle and an alternate route (glycolate and glyoxylate degradation I) in which it flows into glycolysis. The alternate route (glycolate and glyoxylate degradation I) is apparently essential for E. coli to be able to grow on either of these two substrates because a mutational block in its key enzyme (glyoxylate carboligase) precludes growth on either substrate. This pathway (glycolate and glyoxylate degradation II) appears to play an ancillary role because a mutational block in its key enzyme (malate synthase G) has no detectable effect on the utilization of either substrate, although it must be significant because malate synthase is strongly induced by the presence of glyoxylate. (E. coli has two malate synthases, this one, called G and another, called A, which participates in the glyoxylate cycle.) The essentiality of the other pathway (glycolate and glyoxylate degradation I) may reflect the fact that that it feeds into glycolysis and therefore becomes a source of acetyl-CoA which is essential for this pathway (glycolate and glyoxylate degradation II). 

In addition to the utilization of exogenous glycolate and glyoxylate, these pathways also allow E. coli to utilize glyoxylate that was endogenously generated as a by-product of purine metabolism and DNA repair. 

Review: Clark, D.P. and J. E. Cronan, EcoSal Module 3.4.4

Reaction steps:
1. an electron-transfer-related quinone + glycolate [in] => an electron-transfer-related quinol + glyoxylate [in] (EC 1.1.99.14; RXN0-7229; location: inner membrane (sensu Gram-negative Bacteria))
   enzyme: glycolate dehydrogenase, encoded by glcF (b4467) + glcE (b4468) + glcD (b2979); evidence: curator inference, PMID 2689218, 18672901, 17050691, 20937244. Note: This reaction reaction models oxidation of glycolate with quinone as electron acceptor based on the GlcDEF complex's putative membrane association and predicted FAD/iron-sulfur binding domains; it has been added as part of the EcoCyc Whole Cell Model project.
2. acetyl-CoA + H2O + glyoxylate => H+ + (S)-malate + coenzyme A (EC 2.3.3.9; MALSYN-RXN)
   enzyme: malate synthase A, encoded by aceB (b4014); cofactors: Mg2+; inhibited by pyruvate (competitive), oxalate (competitive); Km acetyl-CoA 22 µM, glyoxylate 55 µM; evidence: experimental, PMID 18714089, 2826399
   enzyme: malate synthase G, encoded by glcB (b2976); cofactors: Mg2+; inhibited by oxalate (competitive), glycolate (competitive), pyruvate; Km glyoxylate 21 µM, acetyl-CoA 9 µM; kcat glyoxylate 48.1 /s; evidence: experimental, PMID 4591144, 7925370, 12930982. Note: The Kd for glyoxylate is 600 µM [PMID 12662935].

Genes (5): glcF, glcE, glcD, aceB, glcB
